MNXR135129: 1,4-alpha-D-Glucan glucanohydrolase

Reaction: Dextrin = H2O
Not balanced or not checked.
Compounds:
- Dextrin (MNXM737240; seedM:cpd11594)
- H2O (WATER; mnx:WATER), H2O, charge 0, SMILES [H]O[H]
EC numbers: 3.2.1.1 (alpha-amylase)

The same reaction in each source database:
- ModelSEED rxn06093 (1,4-alpha-D-Glucan glucanohydrolase; R02108): H2O = Dextrin
